Centchroman
Mus musculus, Comparative Toxicogenomics Database, MeSH D002486

Effects on cell and tissue processes:
- Centchroman inhibits the reaction [Estradiol results in increased positive regulation of mitochondrial membrane potential], in Spermatogonia, Spermatocytes, Spermatids, Cells, Cultured (PMID 15545282)
